TOB complex-SMAD4

Organism: Homo sapiens

Reactions it takes part in
TOB complex => TOB complex-SMAD4
TOB complex-SMAD4 => [TOB complex-SMAD4:SMAD3-Phosphate complex]
[TOB complex-SMAD4:SMAD3-Phosphate complex] => Interleukin-2 (IL2) + Interleukin-4 + Interferon gamma
SMAD3-Phosphate complex => [TOB complex-SMAD4:SMAD3-Phosphate complex]

Subunits
Protein Tob1 (TOB1, UniProt P50616). Anti-proliferative protein; the function is mediated by association with deadenylase subunits of the CCR4-NOT complex (PubMed:8632892, PubMed:23236473). Mediates CPEB3-accelerated mRNA deadenylation by binding to CPEB3 and recruiting CNOT7 which leads to target mRNA deadenylation and decay (PubMed:21336257).
Protein Tob2 (TOB2, UniProt Q14106). Anti-proliferative protein inhibits cell cycle progression from the G0/G1 to S phases.
Mothers against decapentaplegic homolog 4 (SMAD4, UniProt Q13485). In muscle physiology, plays a central role in the balance between atrophy and hypertrophy. When recruited by MSTN, promotes atrophy response via phosphorylated SMAD2/4. MSTN decrease causes SMAD4 release and subsequent recruitment by the BMP pathway to promote hypertrophy via phosphorylated SMAD1/5/8. Acts synergistically with SMAD1 and YY1 in bone morphogenetic protein (BMP)-mediated cardiac-specific gene expression. Binds to SMAD binding elements (SBEs) (5'-GTCT/AGAC-3') within BMP response element (BMPRE) of cardiac activating regions (By similarity). Common SMAD (co-SMAD) is the coactivator and mediator of signal transduction by TGF-beta (transforming growth factor). Component of the heterotrimeric SMAD2/SMAD3-SMAD4 complex that forms in the nucleus and is required for the TGF-mediated signaling. Promotes binding of the SMAD2/SMAD4/FAST-1 complex to DNA and provides an activation function required for SMAD1 or SMAD2 to stimulate transcription. Component of the multimeric SMAD3/SMAD4/JUN/FOS complex which forms at the AP1 promoter site; required for synergistic transcriptional activity in response to TGF-beta. May act as a tumor suppressor. Positively regulates PDPK1 kinase activity by stimulating its dissociation from the 14-3-3 protein YWHAQ which acts as a negative regulator.